Reaction: (3R)-3-Hydroxyoctanoyl-[acyl-carrier protein] <-> H2O + trans-Oct-2-enoyl-[acp] (SABIO-RK)

Spinacia oleracea: 3-hydroxyoctanoyl-[acyl-carrier-protein] dehydratase (EC 4.2.1.59). Source: Purification and characterizations of beta-Ketoacyl-[acyl-carrier-protein] reductase, beta-hydroxyacyl-[acyl-carrier-protein] dehydrase, and enoyl-[acyl-carrier-protein] reductase from Spinacia oleracea leaves (PMID 6756317).
  H2O + trans-Oct-2-enoyl-[acp] => (3R)-3-Hydroxyoctanoyl-[acyl-carrier protein]; tissue leaf; 25 °C; Vmax 0.001822 mol s^-1 g^-1, Km(trans-Oct-2-enoyl-[acp]) 1.33e-05 M, concentration(unknown compound) 0.000105 mg/ml, concentration(trans-Oct-2-enoyl-[acp]) 0 to 1.2e-05 M